# The Low-affinity, Calcium-blocked, Nonspecific Cation Channel (NSC1) Family (TC 9.C.7)

Transporter Classification Database family. Class 9: Incompletely Characterized Transport Systems; subclass 9.C: Functionally characterized transporters lacking identified sequences.

NSC1 of S. cerevisiaeis the primary low-affinity K+ uptake system, but the gene has not been cloned. K+ uptake is inhibited by (1) extracellular Ca2+, (2) low pH, (3) hydromycin B and (4) TEA+. The transporter probably transports K+, NH4+ and Li+ among other cations. It may function similarly to the mouse NSC1 (TC #1.A.14.1.1), but no S. cerevisiaegene product shows sequence similarity to this mouse channel protein.